MNXR144913: hydroxylamine:ubiquinone oxidoreductase

Reaction: nitrite + 2 ubiquinol-2 + H(+) = 2 ubiquinone-2 + hydroxylamine + H2O
Mass and charge balanced.
EC numbers: 1.7.3.4 (Transferred entry: 1.7.2.6 and 1.7.3.6)

The same reaction in each source database:
- ModelSEED rxn14202 (hydroxylamine:ubiquinone oxidoreductase; R08757; hydroxylamine oxidase): H2O + Hydroxylamine + 2 Q = Nitrite + 2 QH2
